FLOWER_ABSCISSION_ZONE
Arabidopsis thaliana, PlantGSEA

PO:0006502 flower abscission zone

Collection: other

Genes (34):
AT5G11080, AT5G02640, AT2G28680, AT5G28470, AT1G64405, IDL4, MLO9, AT1G70720, RLK902, KCO2, TPS04, AT4G18395, AT2G03130, CIPK19, RLK1, MKK4, AT1G77655, IDA, MLO4, GA3OX3, FTSH6, IDL3, MLO6, AT1G02710, MKK5,
NAC3, SUP, SOBIR1, IDL2, AT5G54000, IQD27, sks16, ARGAH1, WRKY27
